RP1L1 (retinitis pigmentosa 1-like 1)
Signalling relations curated in SPIKE. Organism: Homo sapiens.

Interacts with: NCK1 [PMID 17474147]; ARL3 [PMID 18588884]; FYN [PMID 17474147]